Regulator: PAX6
Type: protein
Organism: Homo sapiens
Identifier: P26367
Protein name: Paired box protein Pax-6

Targets:
PAX6 is a component of CDX2/PAX6/P300 (complex). PMID 10506141
PAX6 increases the expression of CTNND2 by transcriptional regulation (indirect). PMID 16973151
PAX6 increases the expression of GCG by transcriptional regulation (indirect). PMID 12783165
PAX6 increases the expression of PAX6 by transcriptional regulation (indirect). PMID 17251190
PAX6 increases the expression of PCSK1 by transcriptional regulation (indirect). PMID 19034419